Bub3 (BUB3 mitotic checkpoint protein)
Mus musculus, TRRUST v2

Content: regulatory links found by sentence-based text mining and checked by hand

Targets, direction not stated (1):
- Apod (apolipoprotein D): PMID 20493910
